Organism: Homo sapiens
Source: iPTMnet

Substrates (phosphorylation sites) (1):
- PDHA1 (pyruvate dehydrogenase E1 subunit alpha 1): S293 (PRO); S300 (PRO); PMID 11485553, 19341700, 7782287

Enzyme: PR:Q15119
